Casp14 (MGI:MGI:1335092)
Organism: Mus musculus
Type: Gene Ontology causal activity model

Annotated activities:
- Casp14 has cysteine-type endopeptidase activity [PMID 17515931]
- Casp14 acts causally upstream of or within proteolysis [PMID 12819136]
- Casp14 acts causally upstream of or within establishment of skin barrier [PMID 17515931]
- Casp14 acts causally upstream of or within response to UV [PMID 17515931]
- Casp14 acts causally upstream of or within cornified envelope assembly [PMID 17515931]
- Casp14 acts causally upstream of or within cornification [PMID 17515931]
- Casp14 has peptidase activity [PMID 12819136, PMID 9823333]